Candidate Mus musculus genes, from OCR of the figure and alias matching: Icos, Th, Il1

Caption: The summary of the impact of the OX40–OX40L interaction on T cell subsets. OX40–OX40L signals can enhance the Th1-mediated immune response, promote generation and maintenance of Th2, favor Th9 differentiation through the non-canonical NF-κB pathway, augment Tfh development, and antagonize Treg cell generation and Treg-mediated suppression. And as for CD8+ T cell subsets, OX40 promotes the survival and expansion of CD8+ T cells and the recall response of CD8+ memory T cells in vivo.
Paper: Therapeutic strategies for the costimulatory molecule OX40 in T-cell-mediated immunity. Yu Fu, et al. Acta Pharm Sin B. 2020 Mar;10(3):414-433. PMC7049610, Figure 2
Pathway figure: Summary of the impact of the OX40–OX40L interaction on T cell subsets
